Activation of Toll-like receptor (TLR) signaling pathways is mediated by a complex array of proteins
Zinc in Infection and Inflammation. Nour Zahi Gammoh, et al. Nutrients. 2017 Jun;9(6):624. PMC5490603, F1

Activation of Toll-like receptor (TLR) signaling pathways is mediated by a complex array of proteins. When TLRs bind ligands, dimerization of the ectodomain of TLRs is induced, bringing their cytoplasmic Toll/IL-1R domains together, resulting in the recruitment of intracellular adapter proteins and initiation of downstream signaling events. Following this, the Toll–IL-1-resistence (TIR) domains of TLRs engage TIR domain-containing adaptor proteins (either myeloid differentiation primary-response protein 88 (MYD88) or TIR domain-containing adaptor protein inducing IFNβ (TRIF) and TRIF-related adaptor molecule (TRAM)). This in turn stimulates downstream signaling pathways that involve interactions between IL-1R-associated kinases (IRAKs) and the adaptor molecules TNF receptor-associated factors (TRAFs), and that lead to the activation of the mitogen-activated protein kinases (MAPKs) JUN N-terminal kinase (JNK) and p38, and to the activation of transcription factors. Two groups of transcription factors are activated downstream of TLR signaling; nuclear factor-κB (NF-κB) and interferon-regulatory factors (IRFs). This TLR signaling pathway leads to the induction of proinflammatory cytokines. Zinc influences this pathway on multiple levels. It augments MyD88-dependent signaling whereas inhibiting TRIF-mediated activation of IRF3/7. It has been shown that zinc inhibits IRAK thereby inhibiting further signal transductions. In vitro, zinc also directly impaired LPS-induced IKK activity [].

Candidate Homo sapiens genes, from OCR of the figure and alias matching: TLR1, TLR2, TLR6, TLR5, TLR4, TIRAP, MYD88, TLR7, IRAK1, IFNR, TRAF6, TLR9, TRAF3, TAB2, TAB1, IRF7, IRF3, IL1B
Candidate Mus musculus genes, from OCR of the figure and alias matching: Tlr1, Tlr2, Tlr6, Tlr5, Tirap, Myd88, Tlr7, Irak1, Traf6, Tlr9, Traf3, Tab2, Tab1, Irf7, Tbk1, Irf3
